ajmaline and sarpagine biosynthesis

Organisms with evidence: Catharanthus roseus, Rauvolfia serpentina
Source: MetaCyc

Reactions in order:
1. 3-α(S)-strictosidine + H2O => strictosidine aglycone + D-glucopyranose (EC 3.2.1.105; STRICTOSIDINE-BETA-GLUCOSIDASE-RXN)
   enzyme: strictosidine β-glucosidase [Catharanthus roseus], encoded by SGD (Q9M7N7); located in endoplasmic reticulum lumen
   enzyme: strictosidine glucosidase [Rauvolfia serpentina], encoded by SGR1 (Q8GU20); inhibited by serpentine, Cu2+
2. strictosidine aglycone => cathenamine + H2O (RXN-8223; spontaneous)
3. cathenamine <=> 4,21-dehydrogeissoschizine (RXN-19979; spontaneous)
4. 4,21-dehydrogeissoschizine + NADPH => 19E-geissoschizine + NADP+ (EC 1.3.1.36; GEISSOSCHIZINE-DEHYDROGENASE-RXN)
   enzyme: geissoschizine synthase [Catharanthus roseus], encoded by GS1 (Caros006689)
5. 19E-geissoschizine + a reduced [NADPH-hemoprotein reductase] + oxygen => polyneuridine aldehyde + an oxidized [NADPH-hemoprotein reductase] + 2 H2O (EC 1.14.19.M24; RXN-8224)
   enzyme: sarpagan bridge enzyme, gene not recorded
   enzyme: sarpagan bridge enzyme [Rauvolfia serpentina], encoded by SBE
6. H2O + polyneuridine aldehyde => methanol + CO2 + 16-epivellosimine (EC 3.1.1.78; 3.1.1.78-RXN)
   enzyme: polyneuridine aldehyde esterase [Rauvolfia serpentina], encoded by PNAE (Q9SE93)
7. 16-epivellosimine + acetyl-CoA => vinorine + coenzyme A (EC 2.3.1.160; 2.3.1.160-RXN)
   enzyme: vinorine synthase, gene not recorded
   enzyme: vinorine synthase [Rauvolfia serpentina], encoded by VS
8. vinorine + oxygen + a reduced [NADPH-hemoprotein reductase] => 21-epi-vomilenine + H2O + an oxidized [NADPH-hemoprotein reductase] (EC 1.14.14.104; 1.14.13.75-RXN)
   enzyme: vinorine 21-hydroxylase [Rauvolfia serpentina], encoded by CYP5437 (A0A218NGS0)
9. 21-epi-vomilenine <=> vomilenine (RXN-19992; spontaneous)
10. vomilenine + NADPH + H+ => (20αS)-19,20--dihydrovomilenine + NADP+ (EC 1.3.1.M19; RXN-19993)
   enzyme: vomilenine 19,20-reductase [Rauvolfia serpentina], encoded by RR4 (A0A0U3S9Q3)
11. (20αS)-19,20--dihydrovomilenine + NADPH + H+ => 17-O-acetylnorajmaline + NADP+ (EC 1.5.1.-; RXN-19994)
   no enzyme is linked to this step in the database
12. vomilenine + NADPH + H+ => 1,2-dihydrovomilenine + NADP+ (EC 1.5.1.32; 1.5.1.32-RXN)
   enzyme: vomilenine reductase, gene not recorded; inhibited by EDTA, p-hydroxymercuribenzoate
   follows step 9
13. 1,2-dihydrovomilenine + NADPH + H+ => 17-O-acetylnorajmaline + NADP+ (EC 1.3.1.73; 1.3.1.73-RXN)
   enzyme: 1,2-dihydrovomilenine reductase, gene not recorded
14. 17-O-acetylnorajmaline + H2O => norajmaline + acetate + H+ (EC 3.1.1.80; RXN-8220)
   enzyme: acetylnorajmaline esterase, gene not recorded (protein acetylajmalan esterase)
   enzyme: acetylnorajmaline esterase [Rauvolfia serpentina], encoded by AAE
   follows step 11
15. S-adenosyl-L-methionine + norajmaline => ajmaline + S-adenosyl-L-homocysteine + H+ (EC 2.1.1.M48; RXN-8221)
   enzyme: norajmaline N-methyltransferase [Rauvolfia serpentina], encoded by NNMT (A0A075D6M1)
16. S-adenosyl-L-methionine + 17-O-acetylnorajmaline => 17-O-acetylajmaline + S-adenosyl-L-homocysteine + H+ (EC 2.1.1.-; RXN-8219)
   no enzyme is linked to this step in the database
   follows step 11, 13
17. 17-O-acetylajmaline + H2O => ajmaline + acetate + H+ (EC 3.1.1.80; RXN-8222)
   enzyme: acetylajmaline esterase, gene not recorded (protein acetylajmalan esterase)
   enzyme: acetylajmaline esterase [Rauvolfia serpentina], encoded by AAE
18. vomilenine + oxygen + 2 reduced [NADPH-hemoprotein reductase] => perakine + 2 H2O + 2 oxidized [NADPH-hemoprotein reductase] (EC 1.14.14.104; RXN-19991)
   enzyme: perakine synthase [Rauvolfia serpentina], encoded by CYP5437 (A0A218NGS0)
   follows step 9
19. perakine + NADPH + H+ => raucaffrinoline + NADP+ (EC 1.1.1.317; RXN-12673)
   enzyme: perakine reductase [Rauvolfia serpentina], encoded by PR (Q3L181)
20. UDP-α-D-glucose + vomilenine => H+ + raucaffricine + UDP (EC 2.4.1.219; 2.4.1.219-RXN)
   no enzyme is linked to this step in the database
   follows step 9
21. 16-epivellosimine => vellosimine (RXN-8225; spontaneous)
   follows step 6
22. vellosimine + NADPH + H+ => 10-deoxysarpagine + NADP+ (EC 1.1.1.273; 1.1.1.273-RXN)
   enzyme: vellosimine reductase, gene not recorded; inhibited by neocuproine, NADP+ (noncompetitive), EDTA, o-phenanthroline
23. 10-deoxysarpagine + a reduced [NADPH-hemoprotein reductase] + oxygen => sarpagine + an oxidized [NADPH-hemoprotein reductase] + H2O (EC 1.14.14.136; 1.14.13.91-RXN)
   enzyme: deoxysarpagine hydroxylase, gene not recorded; inhibited by NADP+ (competitive)

Genes (11): SGD, SGR1, GS1, SBE, PNAE, VS, CYP5437, RR4, AAE, NNMT, PR

Identifier: PWY-5301
Pathway class: Indole Alkaloid Biosynthesis; Terpenoid Alkaloid Biosynthesis
Linked pathways: 3-α(S)-strictosidine -> secologanin and strictosidine biosynthesis
Expected taxonomic range: Apocynaceae
Expected taxonomic range: Apocynaceae
